Possible Homo sapiens genes, matched automatically to the figure's text: TSC2, IRS1, TSC1, RHEB, MTOR, EIF4E, CDK5

Caption: Interplay between mTOR, Aβ and Tau in Alzheimer's disease. mTOR is activated by the activation of a number of upstream components (PI3-K/Akt, GSK3, AMPK, IGF-1) in a sequence specific pathway. Activation of mTOR results in the activation of downstream components (4EBP1 and p70S6K1). Both 4EBP1 and p70S6K1 initiate their cascades ultimately causing hyperphosphorylation of tau, leading to the formation of PHF's and NFT's. mTOR leads to the accumulation of Aβ plaques by inhibiting autophagy. Accumulated Aβ further induces tau phosphorylation and mTOR activation. Additionally, Immune dysfunction, blood-brain barier dysfunction, upregulated Cdk5, and interlukins also contribute to AD. Formations of NFT's and Aβ plaques give rise to AD symptoms. IGF, Insulin Growth Factor; TSC1/TSC2, Tuberous Sclerosis Complex1/2; IRS, Insulin Receptor Substrate; IR, Insulin Resistance; p70S6K1, p70 ribosomal S6 Kinase1; PHF's, Paired Helical Filaments; NFT's, Neurofibrillary Tangles, p, phosphorylation; p-p, hyperphosphorylation; PI3-K, phosphoinositide 3-kinase; AMPK, AMP-activated protein kinase; GSK3, Glycogen Synthase Kinase.
Paper: Tau and mTOR: The Hotspots for Multifarious Diseases in Alzheimer's Development. Zeba Mueed, et al. Front Neurosci. 2018;12:1017. PMC6335350, F1
Pathway figure: Interplay between mTOR, AB and Tau in Alzheimer's disease
